SERCA activity by post-translational modifications
Crucial roles of calcium ATPases and phosphoinositides: Insights into pathophysiology and therapeutic strategies. Hyun-Oh Gu, et al. Mol Cells. 2025 Sep;48(9). PMC12329087, F2

Regulation of SERCA activity by post-translational modifications. Growth factor signaling activates PI3K/AKT pathway, leading to the production of PI(3,4,5)P3 and subsequent AKT activation. Activated AKT phosphorylates PLN, relieving its inhibitory effect on SERCA and enhancing Ca²⁺ reuptake into the ER. Additionally, AKT modulates SERCA activity through the phosphorylation of GSK3β, further regulating Ca2+ homeostasis. SOCE, mediated by STIM1/2 and ORAI channels, facilitates extracellular Ca2+ influx into the cytosol. The resulting increase in Ca²⁺ activates CaMK, which phosphorylates PLN to further enhance SERCA function and prevent intracellular Ca2+ overload. In addition, c-Jun N-terminal kinase 2 (JNK2) directly phosphorylates SERCA, increasing its activity. Post-translational modifications, including SUMOylation and acetylation, further fine-tune SERCA function, while ATP depletion (↓ ATP/ADP) disrupts Ca2+ homeostasis and contributes to autophagy. Mitochondrial Ca2+ uptake via the MCU is also depicted, along with the generation of ROS and production of ATP. The intricate interplay between ER Ca2+ regulation, mitochondrial function, and autophagy highlights the critical role of Ca2+ homeostasis in metabolism and cellular stress responses

Automatic matches of the figure's words to Homo sapiens gene names (unchecked): STIM2, STIM1, GSK3B, PLN, MCU
